Possible biosynthetic pathway of ambuic acid and its analogs
Polyketide-Terpene Hybrid Metabolites from an Endolichenic Fungus Pestalotiopsis sp. Chao Yuan, et al. Biomed Res Int. 2017;2017:6961928. PMC5448061, F5

The possible biosynthetic pathway of ambuic acid and its analogs.
